Pathway: Motor proteins
KEGG reference pathway map04814
Class: Cellular Processes > Cell motility

## Orthologs on the map
* dynactin 1 (DCTN1, K04648): human DCTN1; budding yeast NIP100
* actin beta/gamma 1 (ACTB_G1, K05692): human ACTB, ACTG1
* myosin light chain 1 (MYL1, K05738): human MYL1
* troponin C, slow skeletal and cardiac muscles (TNNC1, K05865): human TNNC1
* tubulin alpha (TUBA, K07374): human TUBA1B, TUBA3E, TUBA3D, TUBA8, TUBA4A, TUBA3C, TUBA1A, TUBAL3, TUBA4B, TUBA1C; budding yeast TUB1, TUB3
* tubulin beta (TUBB, K07375): human TUBB3, TUBB4A, TUBB4B, 124908013, 124908015, 124908041, TUBB, TUBB8B, TUBB8, TUBB2B, TUBB2A, TUBB1, TUBB6; budding yeast TUB2
* myosin III (MYO3, DFNB30, K08834) [EC 2.7.11.1]: human MYO3B, MYO3A
* tropomyosin 3 (TPM3, K09290): human TPM3
* myosin regulatory light chain 2 (MYL2, K10351): human MYL2
* myosin heavy chain 9/10/11/14 (MYH9s, K10352): human MYH15, MYH1, MYH2, MYH3, MYH4, MYH6, MYH7, MYH8, MYH9, MYH10, MYH11, MYH7B, MYH14, MYH13; budding yeast MYO1
* actin, alpha skeletal muscle (ACTA1, K10354): human ACTA1
* actin, other eukaryote (ACTF, K10355): budding yeast ACT1
* myosin I (MYO1, K10356): human MYO1H, MYO1B, MYO1F, MYO1A, MYO1C, MYO1D, MYO1E, MYO1G; budding yeast MYO3, MYO5
* myosin V (MYO5, K10357): human MYO5A, MYO5B, MYO5C; budding yeast MYO4, MYO2
* myosin VI (MYO6, K10358): human MYO6
* myosin VIIa (MYO7A, USH1B, K10359): human MYO7A
* myosin IX (MYO9, K10360): human MYO9A, MYO9B
* myosin XV (MYO15, K10361): human MYO15A, MYO15B
* myosin XVIII (MYO18, K10362): human MYO18A, MYO18B
* F-actin-capping protein subunit alpha (CAPZA, K10364): human CAPZA1, CAPZA2, CAPZA3; budding yeast CAP1
* F-actin-capping protein subunit beta (CAPZB, K10365): human CAPZB; budding yeast CAP2
* troponin I, slow skeletal muscle (TNNI1, K10371): human TNNI1
* troponin T, slow skeletal muscle (TNNT1, K10372): human TNNT1
* tropomyosin 1 (TPM1, K10373): human TPM1
* tropomyosin 2 (TPM2, K10374): human TPM2
* tropomyosin 4 (TPM4, K10375): human TPM4
* tubulin gamma (TUBG, K10389): human TUBG2, TUBG1; budding yeast TUB4
* tubulin delta (TUBD, K10390): human TUBD1
* tubulin epsilon (TUBE, K10391): human TUBE1
* kinesin family member 1 (KIF1, K10392): human KIF1C, KIF1B, KIF1A
* kinesin family member 2/24 (KIF2_24, MCAK, K10393): human KIF2C, KIF24, KIF2A, KIF2B
* kinesin family member 3A (KIF3A, K10394): human KIF3A
* kinesin family member 4 (KIF4, K10395): human KIF4A, KIF4B
* kinesin family member 5 (plus-end-directed kinesin ATPase) (KIF5, K10396) [EC 5.6.1.3]: human KIF5A, KIF5B, KIF5C; budding yeast SMY1
* kinesin family member 6/9 (KIF6_9, K10397): human KIF6, KIF9
* kinesin family member 11 (KIF11, EG5, K10398): human KIF11; budding yeast KIP1, CIN8
* kinesin family member 12 (KIF12, K10399): human KIF12
* kinesin family member 15 (KIF15, K10400): human KIF15
* kinesin family member 18A (KIF18A, K10401): human KIF18A; budding yeast KIP3
* kinesin family member 20 (KIF20, K10402): human KIF20A, KIF20B
* kinesin family member 22 (KIF22, K10403): human KIF22
* kinesin family member 26 (KIF26, K10404): human KIF26A, KIF26B
* kinesin family member C1 (minus-end-directed kinesin ATPase) (KIFC1, ncd, K10405) [EC 5.6.1.4]: human KIFC1; budding yeast KAR3
* kinesin family member C2/C3 (KIFC2_3, K10406): human KIFC3, KIFC2
* kinesin light chain (KLC, K10407): human KLC3, KLC1, KLC2, KLC4
* dynein axonemal heavy chain (DNAH, K10408): human DNAH14, DNAH2, DNAH5, DNAH6, DNAH8, DNAH9, DNAH10, DNAH12, DNAH1, DNAH3, DNAH7, DNAH17, DNAH11
* dynein axonemal intermediate chain 1 (DNAI1, K10409): human DNAI1
* dynein axonemal light intermediate chain 1 (DNALI, K10410): human DNALI1
* dynein axonemal light chain 1 (DNAL1, K10411): human DNAL1
* dynein axonemal light chain 4 (DNAL4, K10412): human DNAL4
* dynein cytoplasmic 1 heavy chain (DYNC1H, K10413): human DYNC1H1; budding yeast DYN1
* dynein cytoplasmic 2 heavy chain (DYNC2H, DNCH2, K10414): human DYNC2H1
* dynein cytoplasmic 1 intermediate chain (DYNC1I, DNCI, K10415): human DYNC1I1, DYNC1I2; budding yeast PAC11
* dynein cytoplasmic 1 light intermediate chain (DYNC1LI, DNCLI, K10416): human DYNC1LI2, DYNC1LI1
* dynein cytoplasmic 2 light intermediate chain (DYNC2LI, K10417): human DYNC2LI1
* dynein light chain LC8-type (DYNLL, K10418): human DYNLL2, DYNLL1; budding yeast DYN2
* dynein light chain roadblock-type (DYNLRB, DNCL2, K10419): human DYNLRB2, DYNLRB1
* dynein light chain Tctex-type 1/3 (DYNLT1_3, K10420): human DYNLT3, DYNLT1
* dynactin 2 (DCTN2, K10424): human DCTN2
* dynactin 3 (DCTN3, K10425): human DCTN3
* dynactin 4 (DCTN4, K10426): human DCTN4
* dynactin 5 (DCTN5, K10427): human DCTN5
* dynactin 6 (DCTN6, K10428): human DCTN6
* dynein axonemal intermediate chain 2 (DNAI2, K11143): human DNAI2
* centromeric protein E (CENPE, KIF10, K11498): human CENPE
* troponin C, skeletal muscle (TNNC2, K12042): human TNNC2
* troponin I, fast skeletal muscle (TNNI2, K12043): human TNNI2
* troponin I, cardiac muscle (TNNI3, K12044): human TNNI3
* troponin T, cardiac muscle (TNNT2, K12045): human TNNT2
* troponin T, fast skeletal muscle (TNNT3, K12046): human TNNT3
* actin, aortic smooth muscle (ACTA2, K12313): human ACTA2
* actin, alpha cardiac muscle (ACTC1, K12314): human ACTC1
* actin, gamma-enteric smooth muscle (ACTG2, K12315): human ACTG2
* myosin X (MYO10, K12559): human MYO10
* myosin light chain 3 (MYL3, K12749): human MYL3
* myosin light chain 4 (MYL4, K12750): human MYL4
* myosin light chain 6 (MYL6, K12751): human MYL6B, MYL6
* myosin regulatory light chain 5 (MYL5, K12753): human MYL5
* myosin regulatory light chain 7 (MYL7, K12754): human MYL7
* myosin regulatory light chain 9 (MYL9, K12755): human MYL9
* myosin regulatory light chain 10 (MYL10, K12756): human MYL10
* myosin regulatory light chain 12 (MYL12, K12757): human MYL12B, MYL12A
* fast skeletal myosin light chain 2 (MYLPF, K12758): human MYL11
* StAR-related lipid transfer protein 9 (STARD9, KIF16A, K16491): human STARD9
* protein HOOK3 (HOOK3, K16536): human HOOK3
* centractin (ACTR1, ARP1, K16575): human ACTR1B, ACTR1A; budding yeast ARP1
* actin-related protein 10 (ACTR10, ARP11, K16576): human ACTR10
* BICD family-like cargo adapter (BICDL, CCDC64, K16756): human BICDL2, BICDL1
* kinesin family member 23 (KIF23, K17387): human KIF23
* myosin XVI (MYO16, K17481): human MYO16
* myosin heavy chain 6/7 (MYH6_7, K17751): human MYH6, MYH7
* kinesin family member 13 (KIF13, K17914): human KIF13B, KIF13A
* kinesin family member 14 (KIF14, K17915): human KIF14
* kinesin family member 16B (KIF16B, SNX23, K17916): human KIF16B
* tropomyosin, fungi type (TPM1_2, K17945): budding yeast TPM2, TPM1
* kinesin family member 25 (KIF25, K18627): human KIF25
* kinesin family member 7 (KIF7, K18806): human KIF7
* kinesin family member 3B (KIF3B, K20196): human KIF3B
* kinesin family member 3C (KIF3C, K20197): human KIF3C
* kinesin family member 17 (KIF17, K20198): human KIF17
* myosin VIIb (MYO7B, K21868): human MYO7B
* kinesin family member 21 (KIF21, K24185): human KIF21B, KIF21A
* kinesin family member 27 (KIF27, K24186): human KIF27
* myosin heavy chain 1/2/3/4/8/13/7B/15 (MYH1s, K24220): human MYH15, MYH1, MYH2, MYH3, MYH4, MYH8, MYH7B, MYH13
* dynein axonemal intermediate chain 3 (DNAI3, WDR63, K24722): human DNAI3
* dynein axonemal intermediate chain 4 (DNAI4, WDR78, K24723): human DNAI4
* kinesin-associated protein 3 (KIFAP3, KAP3, K25388): human KIFAP3
* dynein light chain Tctex-type 2 (DYNLT2, TCTE3, K25419): human DYNLT2
* dynein light chain Tctex-type 4 (DYNLT4, TCTEX1D4, K25420): human DYNLT4
* dynein light chain Tctex-type 5 (DYNLT5, TCTEX1D1, K25421): human DYNLT5
* myosin XIX (MYO19, K25838): human MYO19
* kinesin family member 18B (KIF18B, K26156): human KIF18B
* kinesin family member 19 (KIF19, K26157): human KIF19

## References
* Hirokawa N et al. Molecular motors in neurons: transport mechanisms and roles in brain function, development, and disease. Neuron 68:610-38 (2010) doi:10.1016/j.neuron.2010.09.039
* Schmidt H et al. Structure of human cytoplasmic dynein-2 primed for its power stroke. Nature 518:435-438 (2015) PMID:25470043 [PDB:4RH7]
* Kon T et al. The 2.8 A crystal structure of the dynein motor domain. Nature 484:345-50 (2012) PMID:22398446 [PDB:3VKG 3VKH]
* Redwine WB et al. Structural basis for microtubule binding and release by dynein. Science 337:1532-1536 (2012) PMID:22997337 [PDB:3J1T 3J1U]
* Gibbs KL et al. Regulation of Axonal Transport by Protein Kinases. Trends Biochem Sci 40:597-610 (2015) doi:10.1016/j.tibs.2015.08.003
* Zhang K et al. Cryo-EM Reveals How Human Cytoplasmic Dynein Is Auto-inhibited and Activated. Cell 169:1303-1314.e18 (2017) PMID:28602352 [PDB:5NUG 5NVS 5NVU 5NW4]
* Urnavicius L et al. The structure of the dynactin complex and its interaction with dynein. Science 347:1441-1446 (2015) PMID:25814576 [PDB:5ADX 5AFR 5AFU]
* Urnavicius L et al. Cryo-EM shows how dynactin recruits two dyneins for faster movement. Nature 554:202-206 (2018) PMID:29420470 [PDB:5OWO 6F1T 6F1U 6F1V 6F1Y 6F1Z 6F38 6F3A]
* Reck-Peterson SL et al. The cytoplasmic dynein transport machinery and its many cargoes. Nat Rev Mol Cell Biol 19:382-398 (2018) doi:10.1038/s41580-018-0004-3
* Asenjo AB et al. Structural model for tubulin recognition and deformation by kinesin-13 microtubule depolymerases. Cell Rep 3:759-68 (2013) PMID:23434508 [PDB:3J2U]
* Houdusse A et al. Atomic structure of scallop myosin subfragment S1 complexed with MgADP: a novel conformation of the myosin head. Cell 97:459-70 (1999) PMID:10338210 [PDB:1B7T]
* Kozielski F et al. The crystal structure of dimeric kinesin and implications for microtubule-dependent motility. Cell 91:985-94 (1997) PMID:9428521 [PDB:3KIN]
* Rayment I et al. Three-dimensional structure of myosin subfragment-1: a molecular motor. Science 261:50-8 (1993) PMID:8316857 [PDB:2MYS]
* Parker D et al. Coarse-Grained Structural Modeling of Molecular Motors Using Multibody Dynamics. Cell Mol Bioeng 2:366-374 (2009) doi:10.1007/s12195-009-0084-4
* Dominguez R and Holmes KC. Actin structure and function. Annu Rev Biophys 40:169-86 (2011) doi:10.1146/annurev-biophys-042910-155359
* Yamada Y et al. Cardiac muscle thin filament structures reveal calcium regulatory mechanism. Nat Commun 11:153 (2020) PMID:31919429 [PDB:6KN7 6KN8]
* Kruppa AJ and Buss F. Motor proteins at the mitochondria-cytoskeleton interface. J Cell Sci 134:239092 (2021) doi:10.1242/jcs.226084
* PubMed ids linked to this entry: 10338210, 20428469, 21092854, 21314430, 22398446, 22997337, 23434508, 25470043, 25814576, 26410600, 28602352, 29420470, 29662141, 8316857, 9428521, 31919429, 33912943
